Organism: Haloferax volcanii (Halobacterium volcanii)

Member: Thymidylate synthase, gene thyA, UniProt Q9UWQ5, EC 2.1.1.45
  dUMP + (6R)-5,10-methylene-5,6,7,8-tetrahydrofolate = 7,8-dihydrofolate + dTMP [RHEA:12104]
  Location: Cytoplasm
  Function: Catalyzes the reductive methylation of 2'-deoxyuridine-5'-monophosphate (dUMP) to 2'-deoxythymidine-5'-monophosphate (dTMP) while utilizing 5,10-methylenetetrahydrofolate (mTHF) as the methyl donor and reductant in the reaction, yielding dihydrofolate (DHF) as a by-product. This enzymatic reaction provides an intracellular de novo source of dTMP, an essential precursor for DNA biosynthesis.
  Evidence for the pathway: by sequence model

Pathway: dTTP biosynthesis (pyrimidine metabolism) in Haloferax volcanii (Halobacterium volcanii).
